Pdlim2: innate immunity interactions
Curated in InnateDB. Organism: Mus musculus.

Pdlim2 interacts with Irf8 (physical association; Pdlim2 dna). chromatin immunoprecipitation array, macrophage, ascites, PMID 21731497